The Ceroid-Lipofuscinosis Neuronal Protein-6 (CLN6) Family (TC 9.B.386)
============================================================

Transporter Classification Database family. Class 9: Incompletely Characterized Transport Systems; subclass 9.B: Putative transport proteins.

The Ceroid-Lipofuscinosis Neuronal Protein-6 (CLN6) Family The neuronal ceroid lipofuscinoses (NCLs or CLNs) are clinically and genetically heterogeneous neurodegenerative disorders. Most are autosomal recessively inherited. Clinical features include a variable age of onset, motor and mental decline, epilepsy, visual loss, and premature death. Mutations in eight genes (PPT1/CLN1, TPP1/CLN2, CLN3, CLN5, CLN6, MFSD8/CLN7, CLN8) have been identified and several more are predicted to exist, including two provisionally named CLN4 and CLN9. Despite excessive in vitro and in vivo studies, the precise functions of the NCL proteins and the disease mechanisms remain elusive (Kousi et al. 2012). 365 NCL-causing mutations are known, with 91 novel disease-causing mutations reported. These are reviewed with an emphasis on their complex correlation to phenotypes. Different mutations within the NCL spectrum can cause variable disease severity. The NCLs exemplify both phenotypic convergence or mimicry and phenotypic divergence. For example, mutations in CLN5, CLN6, MFSD8, or CLN8 can underlie the clinically similar late infantile variant NCL disease. Phenotypic divergence is exemplified by different CLN8 mutations giving rise to two very different diseases, the mild CLN8 disease, EPMR (progressive epilepsy with mental retardation), and the more severe CLN8 disease, late infantile variant (Kousi et al. 2012). CLN6, which is associated with a lysosomal storage disease, is an endoplasmic reticulum protein (Mole et al. 2004).